Organism: Patiria pectinifera OX=7594
Source: iPTMnet
Note: the organism is that of the substrates

Substrates (phosphorylation sites) (1):
- Q9NLA3: S145 (UniProt); PMID 10632699

Enzyme: CDC2
